Regulon: SahR regulon
Species: Mesorhizobium loti MAFF303099
Database: RegPrecise 3
Biological process: Methionine metabolism
Effector: S-adenosylhomocysteine
Regulator family: ArsR
Regulator locus tag: mll1589
Regulog: SahR - Rhizobiales
Regulator type: Transcription factor
Regulation mode: repressor
Size: 5 genes in 4 operons
Method: comparative genomics reconstruction; positions are relative to the first gene's start codon

Regulated operons:
- ahcY. Site: GGATAAAGATTTCTTTATAT at -143 (score 6). Genes: ahcY (mll5088): Adenosylhomocysteinase (EC 3.3.1.1).
- bhmT. Site: ACATAAAGACTTCTTTATAT at -54 (score 6.1). Genes: bhmT (mlr1220): Betaine--homocysteine S-methyltransferase (EC 2.1.1.5).
- metH2. Site: ATATAAAGAACTCTTTATAT at -37 (score 6.3). Genes: metH2 (mlr1243): 5-methyltetrahydrofolate S-homocysteine methyltransferase.
- sahR-metF. Site: ACATAAACATATGTTTATAT at -58 (score 6.7). Genes: sahR (mll1589): Transcriptional regulator of methionine metabolism, ArsR family; metF (mll1587): 5,10-methylenetetrahydrofolate reductase (EC 1.5.1.20).
